MNXR136921: diacylglycerol o-acyltransferase

Reaction: generic acyl-coa for triacylglycerols + 1,2-Diacyl-sn-glycerol = CoA + Triglyceride
Not balanced or not checked.
Compounds:
- generic acyl-coa for triacylglycerols (MNXM11661; seedM:cpd16598)
- 1,2-Diacyl-sn-glycerol (MNXM738571; seedM:cpd11423), C5H6O5*2, charge 0, SMILES [*]C(=O)OCC(CO)OC([*])=O
- CoA (MNXM727276; chebi:57287), C21H32N7O16P3S, charge -4, SMILES CC(C)(COP(=O)([O-])OP(=O)([O-])OC[C@H]1O[C@@H](N2C=NC3=C2N=CN=C3N)[C@H](O)[C@@H]1OP(=O)([O-])[O-])[C@@H](O)C(=O)NCCC(=O)NCCS
- Triglyceride (MNXM732994; seedM:cpd11677), C6H5O6*3, charge 0, SMILES [*]C(=O)OCC(COC([*])=O)OC([*])=O

The same reaction in each source database:
- ModelSEED rxn12345 (diacylglycerol o-acyltransferase; DIACYLGLYCEROL-O-ACYLTRANSFERASE-RXN): 1,2-Diacyl-sn-glycerol + generic acyl-coa for triacylglycerols = CoA + Triglyceride
